# VIP signalling
Organism: Mus musculus
Source: CellChatDB v2

Ligand -> receptor pairs (+ joins subunits):
Vip -> Vipr1 (secreted signaling; PMID 10655512)
Vip -> Vipr2 (secreted signaling; KEGG: mmu04080)
Vip -> Sctr (secreted signaling; PMID 21597914)

Ligand-side genes: Vip (VIP peptides)
Receptor genes: Sctr (Secretin receptor); Vipr1 (Vasoactive intestinal polypeptide receptor 1); Vipr2 (Vasoactive intestinal polypeptide receptor 2)